MNXR150110: alpha-linolenoyl-CoA Delta6-desaturase

Reaction: (6Z,9Z,12Z,15Z)-octadecatetraenoyl-CoA (MNXM1103967) + 2 an oxidized b-type cytochrome (MNXM726594) + 2 H2O (WATER) = (9Z,12Z,15Z)-octadecatrienoyl-CoA (MNXM1104785) + 2 a reduced b-type cytochrome (MNXM726611) + O2 (MNXM735438)
Not balanced or not checked.
EC numbers: 1.14.19.3 (acyl-CoA 6-desaturase)

The same reaction in each source database:
- MetaCyc RXN-13426 (alpha-linolenoyl-CoA Delta6-desaturase): alpha-linolenoyl-CoA + dioxygen + 2 a ferrocytochrome b5 + 2 H+ => stearidonoyl-CoA + 2 H2O + 2 a ferricytochrome b5
